Pathway: chorismate biosynthesis
Organism: Streptococcus pyogenes serotype M3 (strain SSI-1)

Class: Metabolic intermediate biosynthesis

Sub-pathway: chorismate from D-erythrose 4-phosphate and phosphoenolpyruvate
Step 2 of 7: 3-dehydroquinate synthase, gene aroB (SPs0582), UniProt P0CZ81, EC 4.2.3.4
  7-phospho-2-dehydro-3-deoxy-D-arabino-heptonate = 3-dehydroquinate + phosphate [RHEA:21968]
  Cofactors: NAD(+), Co(2+), Zn(2+)
  Location: Cytoplasm
  Evidence for the pathway: by sequence model
Step 3 of 7: 3-dehydroquinate dehydratase, gene aroD (SPs1311), UniProt P0CZ75, EC 4.2.1.10
  3-dehydroquinate = 3-dehydroshikimate + H2O [RHEA:21096]
  Evidence for the pathway: by sequence model
Step 4 of 7: Shikimate dehydrogenase (NADP(+)), gene aroE (SPs0577), UniProt P0CZ77, EC 1.1.1.25
  shikimate + NADP(+) = 3-dehydroshikimate + NADPH + H(+) [RHEA:17737]
  Function: Involved in the biosynthesis of the chorismate, which leads to the biosynthesis of aromatic amino acids. Catalyzes the reversible NADPH linked reduction of 3-dehydroshikimate (DHSA) to yield shikimate (SA).
  Evidence for the pathway: by sequence model
Step 6 of 7: 3-phosphoshikimate 1-carboxyvinyltransferase, gene aroA (SPs0833), UniProt P0CZ73, EC 2.5.1.19
  3-phosphoshikimate + phosphoenolpyruvate => 5-O-(1-carboxyvinyl)-3-phosphoshikimate + phosphate [RHEA:21256]
  Location: Cytoplasm
  Evidence for the pathway: by sequence model
Step 7 of 7: Chorismate synthase, gene aroC (SPs1310), UniProt P0CZ79, EC 4.2.3.5
  5-O-(1-carboxyvinyl)-3-phosphoshikimate = chorismate + phosphate [RHEA:21020]
  Cofactors: FMNH2
  Function: Catalyzes the anti-1,4-elimination of the C-3 phosphate and the C-6 proR hydrogen from 5-enolpyruvylshikimate-3-phosphate (EPSP) to yield chorismate, which is the branch point compound that serves as the starting substrate for the three terminal pathways of aromatic amino acid biosynthesis. This reaction introduces a second double bond into the aromatic ring system.
  Evidence for the pathway: by sequence model
